Pathway figure: Activation and inhibition of the Wnt/Beta-catenin signaling pathway
Paper: Current data and future perspectives on DNA methylation in ovarian cancer (Review). Mengyu Fu, et al. Int J Oncol. 2024 Jun;64(6). PMC11095605, F2
Candidate Homo sapiens genes, from OCR of the figure and alias matching: CTNNB1, SFRP5, IQGAP2, TMEM88

Caption: Activation and inhibition of the Wnt/β-catenin signaling pathway. SFRP5, IQGAP2 and TMEM88 are some of key genes in the Wnt/β-catenin signaling pathway. The hypermethylation of their promoters leads to the downregulation of their expression, which in turn leads to the aberrant expression of β-catenin. This leads to the inhibition of the Wnt/β-catenin signaling pathway and the development of cancer. SFFRP5, secreted frizzled related protein 5; IQGAP2, IQ motif containing GTPase activating protein 2; TMEM88, transmembrane protein 88
